Organism: Yersinia pestis bv. Antiqua (strain Angola)

Member: Glycerol-3-phosphate dehydrogenase [NAD(P)+], gene gpsA (YpAngola_A0073), UniProt A9R691, EC 1.1.1.94
  dihydroxyacetone phosphate + NADH + H(+) => sn-glycerol 3-phosphate + NAD(+) [RHEA:11092]
  dihydroxyacetone phosphate + NADPH + H(+) => sn-glycerol 3-phosphate + NADP(+) [RHEA:11096]
  Location: Cytoplasm
  Function: Catalyzes the reduction of the glycolytic intermediate dihydroxyacetone phosphate (DHAP) to sn-glycerol 3-phosphate (G3P), the key precursor for phospholipid synthesis.
  Evidence for the pathway: by sequence model

Pathway: glycerophospholipid metabolism (membrane lipid metabolism) in Yersinia pestis bv. Antiqua (strain Angola).
